ZNF251
Organism: Homo sapiens
Identifier: Q9BRH9
Protein name: Zinc finger protein 251

Regulation collected from pathway and interaction resources:
Transcription factors without a cited paper, each regulates transcription of ZNF251: STAT1 [KEGG, PAZAR, DoRothEA confidence A]

Intercellular roles and location: intracellular